verbenone
Rattus norvegicus, Comparative Toxicogenomics Database, MeSH C052875

Interactions in context:
- CYP2B1 protein results in increased metabolism of verbenone (PMID 12867494)
- CYP2C11 protein results in increased metabolism of verbenone (PMID 12867494)
- CYP3A2 protein results in increased metabolism of verbenone (PMID 12867494)
